A mathematical model

Compartments: default (size 1); Nucleus (size 1); Endomembrane (size 1); Mitochondria (size 1); Cell (size 1); Lysosome (size 1)

Species
- TK receptor [Cell]: symbol s2; protein; initial 0
- Insulin [default]: symbol s3; protein; initial 0
- GRB2 [Cell]: symbol s4; protein; initial 0
- SOS [Cell]: symbol s5; protein; initial 0
- NF1 [Cell]: symbol s6; protein; initial 0
- Ras [Cell]: symbol s7; protein; initial 0
- GDP [Cell]: symbol s8; simple molecule; initial 0
- GTP [Cell]: symbol s9; simple molecule; initial 0
- Raf [Cell]: symbol s10; protein; initial 0
- MEK [Cell]: symbol s11; protein; initial 0
- ERK1/2 [Cell]: symbol s12; protein; initial 0
- RSK1/2 [Cell]: symbol s13; protein; initial 0
- IRS-1 [Cell]: symbol s14; protein; initial 0
- PI3K [Cell]: symbol s15; protein; initial 0
- PTEN [Cell]: symbol s16; protein; initial 0
- PDK1 [Cell]: symbol s17; protein; initial 0
- PI4,5-P_sub_2 [Cell]: symbol s18; simple molecule; initial 0
- PI3,4,5-P_sub_3 [Cell]: symbol s19; simple molecule; initial 0
- TSC1/2 [Endomembrane]: symbol s22; complex; initial 0
- mTORC1 [Lysosome]: symbol s32; complex; initial 0
- mTORC2 [Cell]: symbol s40; complex; initial 0
- Frizzled [Cell]: symbol s41; protein; initial 0
- Wnt [default]: symbol s42; protein; initial 0
- Dsh [Cell]: symbol s43; protein; initial 0
- Low energy [default]: symbol s45; phenotype; initial 0
- LKB1 [Cell]: symbol s47; protein; initial 0
- REDD1 [Cell]: symbol s48; protein; initial 0
- Hypoxia [default]: symbol s49; phenotype; initial 0
- PML [Cell]: symbol s50; protein; initial 0
- BNIP3 [Cell]: symbol s51; protein; initial 0
- 14-3-3 [Cell]: symbol s52; protein; initial 0
- SLC7A5 [Cell]: symbol s53; protein; initial 0
- CLIP-170 [Cell]: symbol s59; protein; initial 0
- 4E-BP1 [Cell]: symbol s60; protein; initial 0
- eIF4E [Cell]: symbol s61; protein; initial 0
- eIF4B [Cell]: symbol s62; protein; initial 0
- eIF4A [Cell]: symbol s63; protein; initial 0
- PDCD4 [Cell]: symbol s64; protein; initial 0
- eEF2K [Cell]: symbol s65; protein; initial 0
- eEF2 [Cell]: symbol s66; protein; initial 0
- S6 [Cell]: symbol s67; protein; initial 0
- SKAR [Cell]: symbol s68; protein; initial 0
- TNF receptor [Cell]: symbol s71; protein; initial 0
- TNF_alpha [default]: symbol s72; protein; initial 0
- Translation_br_elongation [Cell]: symbol s73; phenotype; initial 0
- mRNA_br_biogenesis [Cell]: symbol s74; phenotype; initial 0
- FoxO1/3_14-3-3 [Cell]: symbol s77; complex; initial 0
- S6K1 [Cell]: symbol s81; protein; initial 0
- Autophagy [Cell]: symbol s82; phenotype; initial 0
- Microtubule_br_organization [Cell]: symbol s83; phenotype; initial 0
- Torin [Cell]: symbol s87; simple molecule; initial 0
- ULK1-ATG13-FIP200 [Cell]: symbol s88; complex; initial 0
- PLD [Cell]: symbol s90; protein; initial 0
- PA [Cell]: symbol s91; simple molecule; initial 0
- Paxillin [Cell]: symbol s92; protein; initial 0
- RhoA [Cell]: symbol s93; protein; initial 0
- Rac1 [Cell]: symbol s94; protein; initial 0
- IKK_beta [Cell]: symbol s97; protein; initial 0
- I_kappa_B [Cell]: symbol s98; protein; initial 0
- NF_Kappa_B [Cell]: symbol s99; protein; initial 0
- mTORC1 [Cell]: symbol s116; complex; initial 0
- GTP [Lysosome]: symbol s126; simple molecule; initial 0
- GDP [Lysosome]: symbol s127; simple molecule; initial 0
- Rheb [Lysosome]: symbol s128; protein; initial 0
- NF_Kappa_B [Nucleus]: symbol s129; protein; initial 0
- sa25_degraded [Lysosome]: symbol s131; degraded; initial 0
- FKBP12-rapamcyin [Cell]: symbol s137; complex; initial 0
- PP2A [Cell]: symbol s138; protein; initial 0
- PPAR_gamma [Nucleus]: symbol s141; protein; initial 0
- GEF [Lysosome]: symbol s145; unknown; initial 0
- Inflammation [Nucleus]: symbol s146; phenotype; initial 0
- Lipid synthesis [Nucleus]: symbol s148; phenotype; initial 0
- rRNA synthesis [Nucleus]: symbol s149; phenotype; initial 0
- Genotoxic stress [Cell]: symbol s151; phenotype; initial 0
- NDRG1 [Nucleus]: symbol s152; protein; initial 0
- Cytoskeletal_br_organization [Cell]: symbol s157; phenotype; initial 0
- Amino acids [default]: symbol s165; phenotype; initial 0
- WNT signaling [default]: symbol s166; phenotype; initial 0
- Growth factor [default]: symbol s167; phenotype; initial 0
- Inflammation [default]: symbol s168; phenotype; initial 0
- Metabolism_br_Stress resistance_br_Apoptosis [Nucleus]: symbol s147; phenotype; initial 0
- FoxO1/3a [Cell]: symbol s171; protein; initial 0
- DNA [Nucleus]: symbol s172; gene; initial 0
- Genotoxic stress [default]: symbol s174; phenotype; initial 0
- Cell cycle arrest_br_Growth arrest [Nucleus]: symbol s176; phenotype; initial 0
- TSC2 [Nucleus]: symbol s177; gene; initial 0
- PTEN [Nucleus]: symbol s178; gene; initial 0
- TSC2 [Nucleus]: symbol s179; rna; initial 0
- PTEN [Nucleus]: symbol s180; rna; initial 0
- Leucine [default]: symbol s54; simple molecule; initial 0
- UBF-TIF1A-SL1-PolI [Nucleus]: symbol s184; complex; initial 0
- p53 [Nucleus]: symbol s185; protein; initial 0
- p53 [Cell]: symbol s173; protein; initial 0
- AMPK [Cell]: symbol s186; protein; initial 0
- SGK1 [Cell]: symbol s192; protein; initial 0
- GSK3 [Cell]: symbol s194; protein; initial 0
- AKT [Cell]: symbol s195; protein; initial 0
- Lipin-1 [Nucleus]: symbol s196; protein; initial 0
- SREBP1 [Nucleus]: symbol s197; protein; initial 0
- CCT_beta [Cell]: symbol s198; protein; initial 0
- HIF-1_alpha [Nucleus]: symbol s201; protein; initial 0
- Angiogenesis [Nucleus]: symbol s203; phenotype; initial 0
- REDD1 [Nucleus]: symbol s204; rna; initial 0
- REDD1 [Nucleus]: symbol s205; gene; initial 0
- Hypoxia [Cell]: symbol s207; phenotype; initial 0
- p27 [Nucleus]: symbol s208; protein; initial 0
- Cell cycle [Nucleus]: symbol s210; phenotype; initial 0
- PKC_alpha [Cell]: symbol s211; protein; initial 0
- Survival_br_Apoptosis [Cell]: symbol s212; phenotype; initial 0
- S4 [Cell]: symbol s213; protein; initial 0
- sa74_degraded [Cell]: symbol s215; degraded; initial 0
- Co-translational_br_protein folding [Cell]: symbol s199; phenotype; initial 0
- Apoptosis [Cell]: symbol s220; phenotype; initial 0
- URI [Mitochondria]: symbol s216; protein; initial 0
- Mitochondrial_br_metabolism [Nucleus]: symbol s223; phenotype; initial 0
- YY1-PGC1_alpha [Nucleus]: symbol s224; complex; initial 0
- Translation_br_initiation [Cell]: symbol s55; phenotype; initial 0
- Cell growth [Cell]: symbol s75; phenotype; initial 0
- Rheb [Lysosome]: symbol s227; protein; initial 0
- FoxO1/3a [Nucleus]: symbol s229; protein; initial 0
- SGK1 [Nucleus]: symbol s230; protein; initial 0
- sa35_degraded [Cell]: symbol s163; degraded; initial 0
- CI-1040 [Cell]: symbol s206; simple molecule; initial 0
- Rag [Cell]: symbol s242; complex; initial 0

Reactions
1. re2: GRB2 [Cell] => SOS [Cell]
2. re3: Ras [Cell] => Ras [Cell]
   catalyst: SOS [Cell]
3. re4: Ras [Cell] => Raf [Cell]
4. re5: Raf [Cell] => MEK [Cell]
5. re6: MEK [Cell] => ERK1/2 [Cell]
6. re7: ERK1/2 [Cell] => RSK1/2 [Cell]
7. re8 (inhibition): RSK1/2 [Cell] => TSC1/2 [Endomembrane]
8. re9 (inhibition): ERK1/2 [Cell] => TSC1/2 [Endomembrane]
9. re10: PI4,5-P_sub_2 [Cell] => PI3,4,5-P_sub_3 [Cell]
   catalyst: PI3K [Cell]
10. re11: PI3,4,5-P_sub_3 [Cell] => PI4,5-P_sub_2 [Cell]
   catalyst: PTEN [Cell]
11. re12: IRS-1 [Cell] => PI3K [Cell]
12. re13: PI3,4,5-P_sub_3 [Cell] => PDK1 [Cell]
13. re14: PDK1 [Cell] => AKT [Cell]
14. re15: PDK1 [Cell] => SGK1 [Cell]
15. re18: Frizzled [Cell] => Dsh [Cell]
16. re20 (inhibition): AKT [Cell] => GSK3 [Cell]
17. re21 (inhibition): Dsh [Cell] => GSK3 [Cell]
18. re22: GSK3 [Cell] => TSC1/2 [Endomembrane]
19. re23: Low energy [default] => LKB1 [Cell]
20. re24: LKB1 [Cell] => AMPK [Cell]
21. re25: AMPK [Cell] => TSC1/2 [Endomembrane]
22. re26: Hypoxia [default] => REDD1 [Cell]
23. re27: FoxO1/3a [Nucleus] => FoxO1/3a [Cell]
24. re29 (inhibition): mTORC1 [Lysosome] => 4E-BP1 [Cell]
25. re30 (inhibition): 4E-BP1 [Cell] => eIF4E [Cell]
26. re31: mTORC1 [Lysosome] => S6K1 [Cell]
27. re32: S6K1 [Cell] => eIF4B [Cell]
28. re33: eIF4B [Cell] => eIF4A [Cell]
29. re34 (known transition omitted): eIF4A [Cell] => Translation_br_initiation [Cell]
30. re35 (inhibition): S6K1 [Cell] => PDCD4 [Cell]
31. re36 (inhibition): PDCD4 [Cell] => eIF4A [Cell]
32. re37 (inhibition): S6K1 [Cell] => eEF2K [Cell]
33. re38 (inhibition): eEF2K [Cell] => eEF2 [Cell]
34. re40 (known transition omitted): eEF2 [Cell] => Translation_br_elongation [Cell]
35. re41: S6K1 [Cell] => SKAR [Cell]
36. re43 (known transition omitted): SKAR [Cell] => mRNA_br_biogenesis [Cell]
37. re44: S6K1 [Cell] => S6 [Cell]
38. re45 (known transition omitted): S6 [Cell] => Cell growth [Cell]
39. re46 (known transition omitted): eIF4E [Cell] => Translation_br_initiation [Cell]
40. re47 (inhibition): S6K1 [Cell] => IRS-1 [Cell]
41. re48 (inhibition): mTORC1 [Lysosome] => ULK1-ATG13-FIP200 [Cell]
42. re49 (inhibition): mTORC1 [Lysosome] => ULK1-ATG13-FIP200 [Cell]
43. re50 (known transition omitted): ULK1-ATG13-FIP200 [Cell] => Autophagy [Cell]
44. re51 (known transition omitted): CLIP-170 [Cell] => Microtubule_br_organization [Cell]
45. re52: mTORC1 [Lysosome] => CLIP-170 [Cell]
46. re53: Rheb [Lysosome] (s128) => Rheb [Lysosome] (s227)
   possible catalyst: GEF [Lysosome]
47. re54: Rheb [Lysosome] (s227) => Rheb [Lysosome] (s128)
   catalyst: TSC1/2 [Endomembrane]
48. re55: PLD [Cell] => PA [Cell]
49. re61: TNF receptor [Cell] => IKK_beta [Cell]
50. re62 (inhibition): IKK_beta [Cell] => I_kappa_B [Cell]
51. re63 (inhibition): I_kappa_B [Cell] => NF_Kappa_B [Cell]
52. re64: NF_Kappa_B [Cell] => NF_Kappa_B [Nucleus]
53. re68: Rag [Cell] => Rag [Cell]
   modifier: Leucine [default]
54. re70 (inhibition): IKK_beta [Cell] => TSC1/2 [Endomembrane]
55. re71 (inhibition): PML [Cell] => mTORC1 [Lysosome]
56. re72 (inhibition): BNIP3 [Cell] => mTORC1 [Lysosome]
57. re74: PA [Cell] => mTORC1 [Lysosome]
58. re76 (inhibition): AMPK [Cell] => mTORC1 [Lysosome]
59. re82 (inhibition): mTORC1 [Cell] => mTORC1 [Cell]
60. re83: REDD1 [Cell] => TSC1/2 [Endomembrane]
61. re84: mTORC1 [Lysosome] => sa25_degraded [Lysosome]
62. re85 (heterodimer association): Rag [Cell] + mTORC1 [Cell] => mTORC1 [Lysosome]
63. re87 (inhibition): mTORC1 [Cell] => mTORC1 [Cell]
64. re88: PA [Cell] => mTORC2 [Cell]
65. re90 (heterodimer association): mTORC1 [Cell] + Rheb [Lysosome] (s227) => mTORC1 [Lysosome]
66. re91 (inhibition): AKT [Cell] => TSC1/2 [Endomembrane]
67. re92 (inhibition): FKBP12-rapamcyin [Cell] => mTORC1 [Lysosome]
68. re93 (inhibition): Torin [Cell] => mTORC1 [Lysosome]
69. re94 (inhibition): Torin [Cell] => mTORC2 [Cell]
70. re95 (inhibition): mTORC2 [Cell] => mTORC2 [Cell]
71. re96 (inhibition): AKT [Cell] => mTORC1 [Lysosome]
72. re99 (unknown transition): TSC1/2 [Endomembrane] => mTORC2 [Cell]
73. re100: mTORC2 [Cell] => SGK1 [Cell]
74. re101: SGK1 [Nucleus] => NDRG1 [Nucleus]
75. re102 (known transition omitted): Paxillin [Cell] => Cytoskeletal_br_organization [Cell]
76. re103 (known transition omitted): RhoA [Cell] => Cytoskeletal_br_organization [Cell]
77. re104 (known transition omitted): Rac1 [Cell] => Cytoskeletal_br_organization [Cell]
78. re105 (known transition omitted): PKC_alpha [Cell] => Cytoskeletal_br_organization [Cell]
79. re106 (unknown transition): mTORC2 [Cell] => Paxillin [Cell]
80. re107 (unknown transition): mTORC2 [Cell] => RhoA [Cell]
81. re108 (unknown transition): mTORC2 [Cell] => Rac1 [Cell]
82. re109 (unknown transition): mTORC2 [Cell] => PKC_alpha [Cell]
83. re111: Hypoxia [default] => PML [Cell]
84. re112: Hypoxia [default] => BNIP3 [Cell]
85. re113: mTORC2 [Cell] => AKT [Cell]
86. re115: mTORC2 [Cell] => sa35_degraded [Cell]
87. re119 (known transition omitted): DNA [Nucleus] => Inflammation [Nucleus]
88. re120 (known transition omitted): DNA [Nucleus] => Metabolism_br_Stress resistance_br_Apoptosis [Nucleus]
89. re121 (known transition omitted): DNA [Nucleus] => Lipid synthesis [Nucleus]
90. re122: Genotoxic stress [default] => p53 [Cell]
91. re124: AMPK [Cell] => p53 [Nucleus]
92. re125 (known transition omitted): p53 [Nucleus] => Cell cycle arrest_br_Growth arrest [Nucleus]
93. re126: TSC2 [Nucleus] (gene) => TSC2 [Nucleus] (RNA)
   catalyst: p53 [Nucleus]
94. re127: PTEN [Nucleus] (gene) => PTEN [Nucleus] (RNA)
   catalyst: p53 [Nucleus]
95. re128: TSC2 [Nucleus] (RNA) => TSC1/2 [Endomembrane]
96. re129: PTEN [Nucleus] (RNA) => PTEN [Cell]
97. re130: Genotoxic stress [Cell] => p53 [Nucleus]
98. re133 (known transition omitted): UBF-TIF1A-SL1-PolI [Nucleus] => rRNA synthesis [Nucleus]
99. re135: RSK1/2 [Cell] => UBF-TIF1A-SL1-PolI [Nucleus]
100. re136: ERK1/2 [Cell] => UBF-TIF1A-SL1-PolI [Nucleus]
101. re137: S6K1 [Cell] => UBF-TIF1A-SL1-PolI [Nucleus]
102. re138 (unknown inhibition): PTEN [Cell] => UBF-TIF1A-SL1-PolI [Nucleus]
103. re140 (inhibition): mTORC1 [Lysosome] => PP2A [Cell]
104. re141 (known transition omitted): Lipin-1 [Nucleus] => Lipid synthesis [Nucleus]
105. re142 (known transition omitted): DNA [Nucleus] => Lipid synthesis [Nucleus]
106. re143: SGK1 [Cell] => SGK1 [Nucleus]
107. re144: S6K1 [Cell] => CCT_beta [Cell]
108. re145 (known transition omitted): CCT_beta [Cell] => Co-translational_br_protein folding [Cell]
109. re147: REDD1 [Nucleus] (gene) => REDD1 [Nucleus] (RNA)
   catalyst: HIF-1_alpha [Nucleus]
110. re149: REDD1 [Nucleus] (RNA) => REDD1 [Cell]
111. re150: PI3,4,5-P_sub_3 [Cell] => AKT [Cell]
112. re151: PI3,4,5-P_sub_3 [Cell] => SGK1 [Cell]
113. re155: Ras [Cell] => Ras [Cell]
   catalyst: NF1 [Cell]
114. re156: RSK1/2 [Cell] => CCT_beta [Cell]
115. re157: SGK1 [Nucleus] => p27 [Nucleus]
116. re158 (known transition omitted): p27 [Nucleus] => Cell cycle [Nucleus]
117. re159: Hypoxia [Cell] => HIF-1_alpha [Nucleus]
118. re162 (known transition omitted): DNA [Nucleus] => Angiogenesis [Nucleus]
119. re164: PI4,5-P_sub_2 [Cell] => S4 [Cell]
120. re166: S4 [Cell] => PKC_alpha [Cell]
121. re168: PKC_alpha [Cell] => mTORC2 [Cell]
122. re172 (inhibition): AKT [Cell] => FoxO1/3a [Nucleus]
123. re173 (inhibition): SGK1 [Cell] => FoxO1/3a [Nucleus]
124. re174 (inhibition): mTORC1 [Lysosome] => mTORC1 [Lysosome]
125. re175 (unknown transition): p53 [Cell] => AMPK [Cell]
126. re177: TK receptor [Cell] => IRS-1 [Cell]
127. re178: TK receptor [Cell] => GRB2 [Cell]
128. re179 (unknown transition): mTORC1 [Lysosome] => Lipin-1 [Nucleus]
129. re180: mTORC1 [Lysosome] => SREBP1 [Nucleus]
130. re185: S6K1 [Cell] => URI [Mitochondria]
131. re186 (known transition omitted): URI [Mitochondria] => Apoptosis [Cell]
132. re187 (known transition omitted): YY1-PGC1_alpha [Nucleus] => Mitochondrial_br_metabolism [Nucleus]
133. re188: mTORC1 [Lysosome] => YY1-PGC1_alpha [Nucleus]
134. re189 (inhibition): mTORC1 [Cell] => mTORC1 [Cell]
135. re190 (heterodimer association): 14-3-3 [Cell] + FoxO1/3a [Cell] => FoxO1/3_14-3-3 [Cell]
136. re191: RSK1/2 [Cell] => mTORC1 [Lysosome]
137. re194 (inhibition): PP2A [Cell] => AKT [Cell]
138. re196: PP2A [Cell] => 4E-BP1 [Cell]
139. re198 (inhibition): PP2A [Cell] => S6K1 [Cell]
140. re199 (inhibition): PP2A [Cell] => UBF-TIF1A-SL1-PolI [Nucleus]
141. re200: FoxO1/3_14-3-3 [Cell] => sa74_degraded [Cell]
142. re201 (inhibition): PP2A [Cell] => p53 [Nucleus]
143. re203 (inhibition): GSK3 [Cell] => REDD1 [Cell]
144. re204 (inhibition): RSK1/2 [Cell] => GSK3 [Cell]
145. re205 (inhibition): S6K1 [Cell] => GSK3 [Cell]
146. re206 (known transition omitted): PKC_alpha [Cell] => Survival_br_Apoptosis [Cell]
147. re207 (inhibition): S6K1 [Cell] => mTORC2 [Cell]
148. re208 (inhibition): CI-1040 [Cell] => MEK [Cell]

This is Caron2010_mTORsignalingNetwork_ActivityFlow (BioModels MODEL1012220004).

Publication: PMID 21179025